Glycerolipid Metabolism in an organism that the file does not name
Subsystem of OptFlux repository model iCce806, a genome-scale metabolic model of an organism that the file does not name. It holds 13 reactions and 10 genes.

- D Glyceraldehyde + H+ + Nicotinamide adenine dinucleotide phosphate reduced <-> Glycerol + NADP+ in the cytosol. alcohol dehydrogenase D glyceraldehyde to glycerol NADP (EC 1.1.1.21), encoded by cce_0782.
- Glycerol + NAD+ <-> Dihydroxyacetone + H+ + Nicotinamide adenine dinucleotide reduced in the cytosol. Glycerol dehydrogenase reversible (EC 1.1.1.6), encoded by cce_1310.
- ATP + Glycerol -> ADP + sn Glycerol 3 phosphate + H+ in the cytosol. glycerol_kinase (EC 2.7.1.30), encoded by cce_0973.
- 0.02 CDPDiacylglycerol Cyanothece + sn Glycerol 3 phosphate -> CMP + H+ + 0.02 Phosphatidylglycerolphosphate Cyanothece in the cytosol. CDPdiacylglycerol sn glycerol 3 phosphate 3 phosphatidyltransferase Cyanothece, encoded by cce_1533.
- H2O + 0.02 Phosphatidylglycerolphosphate Cyanothece -> 0.02 Phosphotidylglycerol Cyanothece + Phosphate in the cytosol. Phosphatidylglycerophosphate phosphohydrolase Cyanothece (EC 3.1.3.27), no gene assigned.
- sn Glycerol 3 phosphate + NADP+ <-> Dihydroxyacetone phosphate + H+ + Nicotinamide adenine dinucleotide phosphate reduced in the cytosol. glycerol 3 phosphate dehydrogenase NADP (EC 1.1.1.94), encoded by cce_4760.
- sn Glycerol 3 phosphate + Plastoquinone 9 -> Dihydroxyacetone phosphate + Plastoquinol 9 in the cytosol. glycerol 3 phosphate dehydrogenase plastoquinone 9 (EC 1.1.99.5), encoded by cce_2610.
- 0.07 Palmitoleic acid + sn Glycerol 3 phosphate + 0.32 ocatadecatrienoyl ACP n C18:3 ACP + 0.05 Myristoyl ACP n C14:0ACP + 0.01 Octadecanoyl ACP n C18:0ACP + 0.05 Octadecynoyl ACP n C18:2ACP + 0.04 Octadecenoyl ACP n C18:1ACP + 0.46 Palmitoyl ACP n C16:0ACP -> 0.02 1 Acyl sn glycerol 3 phosphate Cyanothece + Acyl carrier protein in the cytosol. glycerol 3 phosphate O acyltransferase Cyanothece (EC 2.3.1.15), no gene assigned.
- 0.02 1 Acyl sn glycerol 3 phosphate Cyanothece + 0.07 Palmitoleic acid + 0.32 ocatadecatrienoyl ACP n C18:3 ACP + 0.05 Myristoyl ACP n C14:0ACP + 0.01 Octadecanoyl ACP n C18:0ACP + 0.05 Octadecynoyl ACP n C18:2ACP + 0.04 Octadecenoyl ACP n C18:1ACP + 0.46 Palmitoyl ACP n C16:0ACP -> Acyl carrier protein + 0.02 phosphatidate Cyanothece in the cytosol. 1 acylglycerol 3 phosphate O acyltransferase Cyanothece (EC 2.3.1.51), encoded by cce_1014.
- H2O + 0.02 phosphatidate Cyanothece -> 0.02 1 2 Diacylglycerol Cyanothece + Phosphate in the cytosol. diacylglycerol pyrophosphate phosphatase Cyanothece (EC 3.1.3.4), no gene assigned.
- 0.02 1 2 Diacylglycerol Cyanothece + ATP -> ADP + H+ + 0.02 phosphatidate Cyanothece in the cytosol. diacylglycerol kinase Cyanothece (EC 2.7.1.107), encoded by cce_2888.
- CTP + H+ + 0.02 phosphatidate Cyanothece -> 0.02 CDPDiacylglycerol Cyanothece + Diphosphate in the cytosol. phosphatidate cytidylyltransferase Cyanothece specific (EC 2.7.7.41), encoded by cce_4267.
- D Glyceraldehyde + H2O + NAD+ -> R Glycerate + 2 H+ + Nicotinamide adenine dinucleotide reduced in the cytosol. aldehyde dehydrogenase D glyceraldehyde NAD (EC 1.2.1.3), encoded by cce_3229.